MNXR167781: 6-deoxyerythronolide B hydroxylase

Reaction: 2 oxidized [2Fe-2S]-[ferredoxin] (MNXM1089881) + erythronolide B (MNXM738371) + H2O (WATER) = 2 reduced [2Fe-2S]-[ferredoxin] (MNXM1089882) + 6-deoxyerythronolide B (MNXM2496) + O2 (MNXM735438)
Not balanced or not checked.
Compounds:
- oxidized [2Fe-2S]-[ferredoxin] (MNXM1089881; rheaG:10000)
- erythronolide B (MNXM738371; chebi:27977), C21H38O7, charge 0, SMILES CC[C@H]1OC(=O)[C@H](C)[C@@H](O)[C@H](C)[C@@H](O)[C@](C)(O)C[C@@H](C)C(=O)[C@H](C)[C@@H](O)[C@H]1C
- H2O (WATER; mnx:WATER), H2O, charge 0, SMILES [H]O[H]
- reduced [2Fe-2S]-[ferredoxin] (MNXM1089882; rheaG:10001)
- 6-deoxyerythronolide B (MNXM2496; chebi:16089), C21H38O6, charge 0, SMILES CC[C@H]1OC(=O)[C@H](C)[C@@H](O)[C@H](C)[C@@H](O)[C@@H](C)C[C@@H](C)C(=O)[C@H](C)[C@@H](O)[C@H]1C
- O2 (MNXM735438; chebi:15379), O2, charge 0, SMILES O=O
EC numbers: 1.14.15.35 (6-deoxyerythronolide B hydroxylase)

The same reaction in each source database:
- Rhea 40299: 6-deoxyerythronolide B + 2 reduced [2Fe-2S]-[ferredoxin] + O2 + 2 H(+) = erythronolide B + 2 oxidized [2Fe-2S]-[ferredoxin] + H2O
